Regulon: Glycine regulon
Species: Streptococcus dysgalactiae subsp. equisimilis GGS_124
Database: RegPrecise 3
Biological process: Glycine metabolism
Effector: Glycine
Regulator family: RF00504
Regulog: Glycine - Streptococcaceae
Regulator type: RNA regulatory element
Size: 1 genes in 1 operons
Method: comparative genomics reconstruction; positions are relative to the first gene's start codon

Regulated operons:
Operon glyP
  Element: GATGTCATGCAGGAG... at -288 (score 23.5); GACGGACTTCTGGAG... at -206 (score 68.3)
  glyP (SDEG_1084): Sodium/glycine symporter GlyP
